Ang-(1-7) signaling in cardiomyocytes
Angiotensin-(1-7)-Mediated Signaling in Cardiomyocytes. Enéas R. M. Gomes, et al. Int J Hypertens. 2012;2012:493129. PMC3303610, F3

Ang-(1-7) signaling in cardiomyocytes. Ang-(1-7) activates the PI3-K/AKT/NOS3 pathway leading to NO generation and cGMP production. Activation of this pathway culminates with inhibition of Ang II-induced NFAT translocation. Preliminary evidence suggests that NOS1 expression may be modulated by Ang-(1-7). Ang-(1-7) also inhibits ET-1 and FBS activation of cell growth. The consequences of Ang-(1-7)/Mas and B2R cross-talk for cardiomyocyte function are still unknown (?). →= activation; - -⊣= inhibition; ET-1 = endothelin; Ang II = angiotensin II; Ang-(1-7) = angiotensin-(1-7); ET-R = endothelin receptor; AT1-R = AT1 receptor; Mas = Mas receptor; B2R = bradykinin receptor type 2; FBS = fetal bovine serum; NFAT = nuclear factor of activated T cells; GSK3β = glycogen synthase kinase 3β; PI3-K = phosphatidylinositol 3-kinase; AKT = protein kinase B; NOS3 = nitric oxide synthase 3; NOS1 = nitric oxide synthase 1; NO = nitric oxide; cGMP = cyclic guanosine monophosphate; ERK 1/2 = extracellular signal regulated kinase 1/2. The question marks denote areas in which the current state of knowledge is still preliminary.

Automatic matches of the figure's words to Homo sapiens gene names (unchecked): NOS1, GSK3B, NOS3
Automatic matches of the figure's words to Mus musculus gene names (unchecked): Nos1, Gsk3b, Nos3
